Caption: Protein interaction analysis of matched KEGG pathway associations with siPellino1 treatment. a Predicted protein interactions among PGC-1α, PPARα, Slc2a1, CD36, and Cpt1b involved in the adipocytokine signaling pathway. b Predicted protein interactions among PPARγ, PPARα, Angptl4, CD36, Cpt1b, and Acadm involved in the PPAR signaling pathway
Paper: Pellino1 deficiency reprograms cardiomyocytes energy metabolism in lipopolysaccharide-induced myocardial dysfunction. Chuanxi Yang, et al. Amino Acids. 2021;53(5):713-737. PMC8128834, F6
Pathway figure: Pellino1 deficiency reprograms cardiomyocytes energy metabolism in lipopolysaccharide-induced myocardial dysfunction
